two-component system, NtrC family, nitrogen regulation sensor histidine kinase GlnL
KEGG ortholog K07708
Symbol: glnL, ntrB
EC: 2.7.13.3

Pathways:
* Two-component system (map02020)

Functional classification:
* KEGG Orthology (KO) > Brite Hierarchies > Protein families: metabolism > Protein kinases
* KEGG Orthology (KO) > Brite Hierarchies > Protein families: signaling and cellular processes > Two-component system
* Enzymes > 2. Transferases > 2.7  Transferring phosphorus-containing groups > 2.7.13  Protein-histidine kinases > 2.7.13.3  histidine kinase
* Protein kinases > Histidine kinases > NtrC family
* Two-component system > NtrC family > GlnL-GlnG (nitrogen regulation)

Genes in model organisms:
* Escherichia coli K-12 MG1655: glnL
* Pseudomonas aeruginosa PAO1: ntrB

Cross-references:
* COG: COG3852
* GO: 0000155

References:
* Reitzer L. Nitrogen assimilation and global regulation in Escherichia coli. Annu Rev Microbiol 57:155-76 (2003) doi:10.1146/annurev.micro.57.030502.090820
